beta-D-fructofuranose 6-phosphate (Saccharomyces cerevisiae): relations recorded in KEGG
These relations were computed from reaction records, so a cited paper may support only one of the underlying steps.

beta-D-fructofuranose 6-phosphate is produced from beta-D-fructofuranose 2,6-bisphosphate.
beta-D-fructofuranose 6-phosphate is used to produce beta-D-fructofuranose 2,6-bisphosphate.